CellML model, repository biosimulations/biosimulations-physiome: Hodgkin Huxley Squid Axon Model 1952

Publication: PMID 2185861

This version has had a stimulus protocol component added to allow the model to simulate multiple action potentials, has been unit checked and curated and is known to run in COR and PCEnv.
In a series of papers published in 1952, A.L. Hodgkin and A.F. Huxley presented the results of a series of experiments in which they investigated the flow of electric current through the surface membrane of the giant nerve fibre of a squid. In the summary paper of the Hodgkin and Huxley model, the authors developed a mathematical description of the behaviour of the membrane based upon these experiments, which accounts for the conduction and excitation of the fibre. The form of this description has been used as the basis for almost all other ionic current models of excitable tissues, including Purkinje fibres and cardiac atrial and ventricular muscle.
The summary paper is:
A Quantitative Description of Membrane Current and its Application to Conduction and Excitation in Nerve, A. L. Hodgkin and A. F. Huxley, 1952, J. Physiol, 117, 500-544
The CellML description of the Hodgkin-Huxley model (which can be downloaded in various formats as described in ) and documentation were revised and updated in September 2003 to conform to the 10 August 2001 version of the CellML 1.0 Specification and the 16 January 2002 version of the CellML Metadata 1.0 Specification.
The model description itself is intended to demonstrate the best practices for the definition of electrophysiological models using CellML, as intended by the authors of the CellML Specification.
The metadata included in the CellML description should not be regarded as a demonstration of best practice for metadata. It is neither complete nor final, as the version of the CellML Metadata Specification on which it is based has a status of Research Summary.
The current flow across the cell membrane depends on the capacitance of the membrane and the resistance of the ion channels. The total ionic current is represented by the sum of the sodium current, potassium current and a small leakage current. The leakage current represents the collective contribution of ions such as chloride and bicarbonate. Hodgkin and Huxley developed an electrical circuit diagram to represent the ion flows in their model. A modified version of this diagram is shown in , where the currents have been reversed to be consistent with the convention proposed by Noble, commonly adopted for cardiac muscle.
The current is represented mathematically as the sum of the resistive and capacitive components. The capacitive component Icap is derived from Ohm's law, where Cm and Vm denote the membrane capacitance and trans-membrane voltage, respectively.
The resistive components are characterised in the original model as conductances (g), the reciprocals of the resistances. The currents are dependent on the transmembrane voltage (Vm) and the equilibrium potentials (E) of the individual ions. There are two forces driving the ion flux: the chemical gradient of the ions and the electrical gradient resulting from the different concentrations of charged particles on each side of the membrane. The equilibrium potential or reversal potential arises from equating the electrical and chemical potentials. The difference between the equilibrium potential for an ion and the transmembrane potential is the driving force for the ionic flow. The resistive currents can therefore be written:
The experiments suggested that gNa and gK were time dependent but the conductances of the other ions could be considered to be constant. Depolarisation of the membrane causes a fast transient increase in sodium conductance and a gradual and sustained increase in potassium conductance. The time dependence is represented by a gate variable or activation coefficient x which indicates the probability of a gate in the channel being open. The conductance for a time dependent channel can thus be written in terms of its gate variable x (0 <= x <= 1) and a maximum conductance gion,max as follows:
where x satisfies the differential equation:
and are rate coefficients which are a non-linear functions of voltage and have the units of 1/time.
The activation coefficient can be raised to the power of k if there are k gates in series in one ion channel. Channels can also be given more then one gate variable to describe activation-inactivation behaviour. This gives current equations of the form:
where x is the activation variable and y is the inactivation variable. The rate coefficients for the inactivation variable and are in general much slower than the rate coefficients for the activation variable. An example of this type of channel is the fast sodium channel involved in the depolarisation of the membrane to generate the upstroke of the action potential.
The sodium conductance control theory that Hodgkin and Huxley chose to adopt involved two control particles. The first moves out of an inhibitory site when the transmembrane potential reaches a threshold allowing sodium ions to flow though the channel. A second inhibitory particle moves slowly to occupy the inhibitory site and stop the ion flow. These are represented by two variables each governed by a first order differential equation. The conductance is then expressed:
where m is an activation coefficient, h is an inactivation coefficient and gNa,max is the maximum sodium conductance. Both activation and inactivation variables are governed by the differential equations
where the rate constants and are functions of voltage but not of time. Expressions for rate constants were found by fitting curves to experimental data from nerve fibres to give:
The total sodium current is then given by
where ENa is the reversal potential for the sodium channel.
The potassium conductance can be modelled similarly, but there are only activation type channels for potassium. The equations are:
where n is the activation coefficient for the potassium channel, gK,max is the maximum conductance of potassium and and are the voltage dependent rate constants.
The total potassium current is then given by
where EK is the reversal potential for the potassium channel.
The full Hodgkin Huxley model also included the leakage current to maintain the constant resting membrane potential in the absence of any depolarisation. The leakage current is given by
where EL is the reversal potential for the leakage current.
The full Hodgkin Huxley membrane current model is assembled by now combining the capacitive and resistive currents across the membrane into a single equation.
All the equilibrium potentials are related to the resting membrane potential ER. The set of values used in the model are given in the table .
In CellML any model is represented by a network of components, typically chosen to reflect the natural physical entities in the system. Information is passed from one component to another through connections. A diagram showing the network defined in the CellML description of the Hodgkin-Huxley model is shown in .
At the highest level, the model consists of four components with identifiers membrane, sodium_channel, potassium_channel and leakage_current. The membrane physically contains the two channels and the leakage current, as indicated by the blue arrows in . The channels and current act independently and are not connected to each other. Both the sodium and potassium channels encapsulate and contain further components: the sodium channel contains two components representing the m and h gates, and the potassium channel contains a component representing the n gate. The addition of an encapsulation relationship between the sodium channel and the m and h gates informs modellers and processing software that the m and h gates are important parts of the sodium channel model. It also prevents any other components that aren't also encapsulated by the sodium channel component from connecting to the m and h gates, effectively hiding them from the rest of the model.
CellML processing software might choose to use the containment and encapsulation information in the model definition for the rendering of the model. An initial rendering might have the sodium channel, potassium channel, and leakage currents drawn inside the membrane component. Some label might indicate that the sodium and potassium channel components contain hidden detail. When the user double clicks on the sodium channel, they are shown the hidden m and h gate components.
The breakdown of the model into components and the definition of encapsulation and containment relationships between them is somewhat arbitrary. When considering how a model should be broken into components, modellers are encouraged to consider which parts of a model might be re-used, and how the physiological elements of the system being modelled are naturally bounded. Containment relationships should be used to provide simple rendering information for processing software (ideally, this will correspond to the layout of the physical system), and 

Component membrane
  values: V = -75 millivolt, E_R = -75 millivolt, Cm = 1 microF per cm2
  d(V)/dtime = (-(-i_Stim + i_Na + i_K + i_L)) / Cm
Component sodium_channel
  values: g_Na = 120 milliS per cm2
  E_Na = E_R + 115
  i_Na = g_Na * m^3 * h * (V - E_Na)
Component sodium_channel_m_gate
  values: m = 0.05
  alpha_m = (-0.1) * (V + 50) / (exp((-(V + 50)) / 10) - 1)
  beta_m = 4 * exp((-(V + 75)) / 18)
  d(m)/dtime = alpha_m * (1 - m) - beta_m * m
Component sodium_channel_h_gate
  values: h = 0.6
  alpha_h = 0.07 * exp((-(V + 75)) / 20)
  beta_h = 1 / (exp((-(V + 45)) / 10) + 1)
  d(h)/dtime = alpha_h * (1 - h) - beta_h * h
Component potassium_channel
  values: g_K = 36 milliS per cm2
  E_K = E_R - 12
  i_K = g_K * n^4 * (V - E_K)
Component potassium_channel_n_gate
  values: n = 0.325
  alpha_n = (-0.01) * (V + 65) / (exp((-(V + 65)) / 10) - 1)
  beta_n = 0.125 * exp((V + 75) / 80)
  d(n)/dtime = alpha_n * (1 - n) - beta_n * n
Component leakage_current
  values: g_L = 0.3 milliS per cm2
  E_L = E_R + 10.613
  i_L = g_L * (V - E_L)
Component stimulus_protocol
  values: IstimStart = 50 millisecond, IstimEnd = 50000 millisecond, IstimAmplitude = 20 microA per cm2, IstimPeriod = 200 millisecond, IstimPulseDuration = 0.5 millisecond
  Istim = {IstimAmplitude if time >= IstimStart and time <= IstimEnd and time - IstimStart - floor((time - IstimStart) / IstimPeriod) * IstimPeriod <= IstimPulseDuration; otherwise 0}